MNXR106779: (2R,3S)-3-methylmalate:NAD+ oxidoreductase

Reaction: NADH + CO2 + 2-oxobutanoate = (2R,3S)-3-methylmalate + NAD(+)
Mass and charge balanced.
Compounds:
- NADH (MNXM10; chebi:57945), C21H27N7O14P2, charge -2, SMILES NC(=O)C1=CN([C@@H]2O[C@H](COP(=O)([O-])OP(=O)([O-])OC[C@H]3O[C@@H](N4C=NC5=C4N=CN=C5N)[C@H](O)[C@@H]3O)[C@@H](O)[C@H]2O)C=CC1
- CO2 (MNXM13; chebi:16526), CO2, charge 0, SMILES O=C=O
- 2-oxobutanoate (MNXM159; chebi:16763), C4H5O3, charge -1, SMILES CCC(=O)C(=O)[O-]
- (2R,3S)-3-methylmalate (MNXM725944; chebi:58511), C5H6O5, charge -2, SMILES C[C@H](C(=O)[O-])[C@@H](O)C(=O)[O-]
- NAD(+) (MNXM8; chebi:57540), C21H26N7O14P2, charge -1, SMILES NC(=O)C1=CC=C[N+]([C@@H]2O[C@H](COP(=O)([O-])OP(=O)([O-])OC[C@H]3O[C@@H](N4C=NC5=C4N=CN=C5N)[C@H](O)[C@@H]3O)[C@@H](O)[C@H]2O)=C1
EC numbers: 1.1.1; 1.1.1.85 (3-isopropylmalate dehydrogenase); 1.1.1.n5 (3-methylmalate dehydrogenase)

The same reaction in each source database:
- KEGG R00994 ((2R,3S)-3-methylmalate:NAD+ oxidoreductase): 2-Oxobutanoate + CO2 + NADH + H+ <=> D-erythro-3-Methylmalate + NAD+
- MetaCyc RXN-7745: (2R,3S)-3-methylmalate + NAD+ => 2-oxobutanoate + CO2 + NADH
- Rhea 32715: (2R,3S)-3-methylmalate + NAD(+) = 2-oxobutanoate + CO2 + NADH
- ModelSEED rxn00735 ((2R,3S)-3-methylmalate:NAD+ oxidoreductase; R00994): NADH + CO2 + 2-Oxobutyrate = NAD + D-erythro-3-Methylmalate
- ModelSEED rxn24419 (RXN-7745.c): NAD + beta-erythro-methylmalate = NADH + CO2 + 2-Oxobutyrate
- ModelSEED rxn32091 ((2R,3S)-3-methylmalate:NAD+ oxidoreductase; rxn621_p): NAD + D-erythro-3-Methylmalate = NADH + CO2 + 2-Oxobutyrate
